# Tas2r120
Organism: Mus musculus
Protein name: Taste receptor type 2 member 120

Ligands in cell-cell communication lists:
- Agt (Angiotensinogen): listed by NicheNet v1; predicted
- Apln (Apelin): listed by NicheNet v1; predicted
- Ccl19 (C-C motif chemokine 19): listed by NicheNet v1; predicted
- Ccl20 (C-C motif chemokine 20): listed by NicheNet v1; predicted
- Ccl21a (C-C motif chemokine 21a): listed by NicheNet v1; predicted
- Ccl25 (C-C motif chemokine 25): listed by NicheNet v1; predicted
- Ccl28 (C-C motif chemokine 28): listed by NicheNet v1; predicted
- Ccl5 (C-C motif chemokine 5): listed by NicheNet v1; predicted
- Cort (Cortistatin): listed by NicheNet v1; predicted
- Cxcl1 (Growth-regulated alpha protein): listed by NicheNet v1; predicted
- Cxcl10 (C-X-C motif chemokine 10): listed by NicheNet v1; predicted
- Cxcl11 (C-X-C motif chemokine 11): listed by NicheNet v1; predicted
- Cxcl12 (Stromal cell-derived factor 1): listed by NicheNet v1; predicted
- Cxcl13 (C-X-C motif chemokine 13): listed by NicheNet v1; predicted
- Cxcl16 (C-X-C motif chemokine 16): listed by NicheNet v1; predicted
- Cxcl2 (C-X-C motif chemokine 2): listed by NicheNet v1; predicted
- Cxcl5 (C-X-C motif chemokine 5): listed by NicheNet v1; predicted
- Cxcl9 (C-X-C motif chemokine 9): listed by NicheNet v1; predicted
- Gal (Galanin peptides): listed by NicheNet v1; predicted
- Gm13306: listed by NicheNet v1; predicted
- Hc: listed by NicheNet v1; predicted
- Insl5 (Insulin-like peptide INSL5): listed by NicheNet v1; predicted
- Npy (Pro-neuropeptide Y): listed by NicheNet v1; predicted
- Pdyn (Proenkephalin-B): listed by NicheNet v1; predicted
- Penk (Proenkephalin-A): listed by NicheNet v1; predicted
- Pf4 (Platelet factor 4): listed by NicheNet v1; predicted
- Pmch (Pro-MCH): listed by NicheNet v1; predicted
- Pnoc (Prepronociceptin): listed by NicheNet v1; predicted
- Pomc (Pro-opiomelanocortin): listed by NicheNet v1; predicted
- Ppbp: listed by NicheNet v1; predicted
- Ppy (Pancreatic polypeptide prohormone): listed by NicheNet v1; predicted
- Pyy (Peptide YY): listed by NicheNet v1; predicted
- Rln3 (Relaxin-3): listed by NicheNet v1; predicted
- Saa1 (Serum amyloid A-1 protein): listed by NicheNet v1; predicted
- Sst (Somatostatin): listed by NicheNet v1; predicted